Computational Framework to Identify Metabolic Engineering Strategies for the Co-Production of Metabolites
A Computational Framework to Identify Metabolic Engineering Strategies for the Co-Production of Metabolites. Lavanya Raajaraam, et al. Front Bioeng Biotechnol. 2021;9:779405. PMC8777033, F3

Pathway diagram for co-production of isobutanol and succinate. The pathways for production of isobutanol and succinate are represented along with the intervention strategies listed in . Auxiliary pathways that are not directly related to the biosynthesis of target products but contain intervention strategies are shown within dotted rectangles. Co-factors and other small molecules are not depicted for better clarity. Numbers on the arrows point to row numbers in .

Automatic matches of the figure's words to Homo sapiens gene names (unchecked): GK2, RPE, MALL, MAL, CIT, GLUL, TYRL
